AMP biosynthesis via salvage pathway in Enterobacter sp. (strain 638)

Class: Purine metabolism

Sub-pathway: AMP from ADP
Step 1 of 1: Adenylate kinase, gene adk (Ent638_0954), UniProt A4W7F8, EC 2.7.4.3
  AMP + ATP = 2 ADP [RHEA:12973]
  Location: Cytoplasm
  Function: Catalyzes the reversible transfer of the terminal phosphate group between ATP and AMP. Plays an important role in cellular energy homeostasis and in adenine nucleotide metabolism.
  Evidence for the pathway: by sequence model

Sub-pathway: AMP from adenine
Step 1 of 1: Adenine phosphoribosyltransferase, gene apt (Ent638_0949), UniProt A4W7F3, EC 2.4.2.7
  AMP + diphosphate = 5-phospho-alpha-D-ribose 1-diphosphate + adenine [RHEA:16609]
  Location: Cytoplasm
  Evidence for the pathway: by sequence model
